Prl2c3 (MGI:MGI:1341833)
Organism: Mus musculus
Type: Gene Ontology causal activity model

Annotated activities:
- Prl2c3 has growth factor activity; occurs in hematopoietic stem cell [direct assay: PMID 12935903]
- Prl2c3 has hormone activity; occurs in hematopoietic stem cell [direct assay: PMID 12935903]
- Prl2c3 acts causally upstream of or within positive regulation of cell population proliferation [direct assay: PMID 12935903]
Other statements:
- Prl2c3 (located in extracellular region) [direct assay: PMID 12935903]